Sirochlorin (cpd15658) in ModelSEED biochemistry

formula C42H39N4O16, charge -7, mass 855.0

BiGG srch

Formed in:
- NAD + 2 H+ + Sirohydrochlorin <=> NADH + Sirochlorin (rxn10006)
Consumed in:
- Fe+2 + Sirochlorin <=> 3 H+ + Siroheme (rxn10007)